Mrpl4 (MGI:MGI:2137210)
GO-CAM causal activity model. Organism: Mus musculus.

Other statements:
- Mrpl4 (located in mitochondrion) [high throughput direct assay: PMID 18614015]